Equation: alpha-D-Man-(1->3)-alpha-D-Man-(1->2)-alpha-D-Man-(1->2)-D-Man + UDP-N-acetyl-alpha-D-glucosamine = alpha-D-Man-(1->3)-[alpha-D-GlcNAc-(1->2)]-alpha-D-Man-(1->2)-alpha-D-Man-(1->2)-D-Man + UDP + H(+)
Left side:
- alpha-D-Man-(1->3)-alpha-D-Man-(1->2)-alpha-D-Man-(1->2)-D-Man [α-D-Manp-(1→3)-α-D-Manp-(1→2)-α-D-Manp-(1→2)-D-Manp]: CHEBI:17631; formula C24H42O21, charge 0; SMILES OC[C@H]1O[C@H](O[C@@H]2[C@H](O)[C@@H](O[C@@H]3[C@@H](O[C@@H]4C(O)O[C@H](CO)[C@@H](O)[C@@H]4O)O[C@H](CO)[C@@H](O)[C@@H]3O)O[C@H](CO)[C@H]2O)[C@@H](O)[C@@H](O)[C@@H]1O
- UDP-N-acetyl-alpha-D-glucosamine [UDP-N-acetyl-α-D-glucosamine(2−)]: CHEBI:57705; formula C17H25N3O17P2, charge -2; SMILES CC(=O)N[C@H]1[C@@H](OP(=O)([O-])OP(=O)([O-])OC[C@H]2O[C@@H](n3ccc(=O)[nH]c3=O)[C@H](O)[C@@H]2O)O[C@H](CO)[C@@H](O)[C@@H]1O
Right side:
- alpha-D-Man-(1->3)-[alpha-D-GlcNAc-(1->2)]-alpha-D-Man-(1->2)-alpha-D-Man-(1->2)-D-Man [α-D-GlcpNAc-(1→2)-[α-D-Manp-(1→3)]-α-D-Manp-(1→2)-α-D-Manp-(1→2)-D-Manp]: CHEBI:29111; formula C32H55NO26, charge 0; SMILES CC(=O)N[C@H]1[C@@H](O[C@@H]2[C@@H](O[C@@H]3[C@@H](O[C@@H]4C(O)O[C@H](CO)[C@@H](O)[C@@H]4O)O[C@H](CO)[C@@H](O)[C@@H]3O)O[C@H](CO)[C@@H](O)[C@@H]2O[C@H]2O[C@H](CO)[C@@H](O)[C@H](O)[C@@H]2O)O[C@H](CO)[C@@H](O)[C@@H]1O
- UDP [UDP(3−)]: CHEBI:58223; formula C9H11N2O12P2, charge -3; SMILES O=c1ccn([C@@H]2O[C@H](COP(=O)([O-])OP(=O)([O-])[O-])[C@@H](O)[C@H]2O)c(=O)[nH]1
- H(+) [hydron]: CHEBI:15378; formula H, charge 1; SMILES [H+]
Reaction SMILES (left to right): OC[C@H]1O[C@H](O[C@@H]2[C@H](O)[C@@H](O[C@@H]3[C@@H](O[C@@H]4C(O)O[C@H](CO)[C@@H](O)[C@@H]4O)O[C@H](CO)[C@@H](O)[C@@H]3O)O[C@H](CO)[C@H]2O)[C@@H](O)[C@@H](O)[C@@H]1O.CC(=O)N[C@H]1[C@@H](OP(=O)([O-])OP(=O)([O-])OC[C@H]2O[C@@H](N3C=CC(=O)NC3=O)[C@H](O)[C@@H]2O)O[C@H](CO)[C@@H](O)[C@@H]1O>>CC(=O)N[C@H]1[C@@H](O[C@@H]2[C@@H](O[C@@H]3[C@@H](O[C@@H]4C(O)O[C@H](CO)[C@@H](O)[C@@H]4O)O[C@H](CO)[C@@H](O)[C@@H]3O)O[C@H](CO)[C@@H](O)[C@@H]2O[C@H]2O[C@H](CO)[C@@H](O)[C@H](O)[C@@H]2O)O[C@H](CO)[C@@H](O)[C@@H]1O.O=C1C=CN([C@@H]2O[C@H](COP(=O)([O-])OP(=O)([O-])[O-])[C@@H](O)[C@H]2O)C(=O)N1.[H+]
Status: approved, chemically balanced.

Literature: PMID:6211189

Enzyme classification: EC 2.4.1.138, mannotetraose 2-alpha-N-acetylglucosaminyltransferase
Gene Ontology function: GO:0047222 mannotetraose 2-alpha-N-acetylglucosaminyltransferase activity
Cross-references: MetaCyc 2.4.1.138-RXN; KEGG R04619
Rhea entry RHEA:13705.
